Reaction: calycosin,[reduced NADPH---hemoprotein reductase]:oxygen oxidoreductase (methylenedioxy-bridge-forming)
KEGG reaction R07745

Equation:
Calycosin + [Reduced NADPH---hemoprotein reductase] + Oxygen <=> Pseudobaptigenin + [Oxidized NADPH---hemoprotein reductase] + 2 H2O

Compounds:
- H2O (C00001, H2O)
- Oxygen (C00007, O2)
- Calycosin (C01562, C16H12O5)
- [Reduced NADPH---hemoprotein reductase] (C03024)
- [Oxidized NADPH---hemoprotein reductase] (C03161)
- Pseudobaptigenin (C10522, C16H10O5)

Substrate-product pairs:
- Calycosin / Pseudobaptigenin (RC00925)

Pathways:
- Isoflavonoid biosynthesis (map00943)
- Biosynthesis of secondary metabolites (map01110)

Enzymes:
- 1.14.21.9 Transferred to (EC 1.14.19.63)

Cross-references:
- RHEA: 28241
